cardiac protection against ros
Signed pathway graph from BioCarta. Organism: Homo sapiens.
Genes (3): GPX1, PRKCE, SOD1

ATP inhibits (-) K+
Chelerythrin activates or gives rise to (+) PRKCE
GABA receptor activates or gives rise to (+) GHB/GABA receptor
GHB activates or gives rise to (+) GHB/GABA receptor; GHB
GHB/GABA receptor inhibits (-) K+
GO6976 activates or gives rise to (+) PRKCE
GPX1 activates or gives rise to (+) H2O
K+ channel openers activates or gives rise to (+) K+
SOD activates or gives rise to (+) H2O2
allitridum activates or gives rise to (+) PRKCE; allitridum
flumazenil activates or gives rise to (+) ROS
ROS activates or gives rise to (+) H2O2
H2O2 activates or gives rise to (+) H2O; PRKCE
PRKCE activates or gives rise to (+) K+